Urea degradation in Bradyrhizobium sp. (strain BTAi1 / ATCC BAA-1182)

Class: Nitrogen metabolism

Sub-pathway: CO(2) and NH(3) from urea (urease route)
Step 1 of 1: Urease subunit beta, gene ureB (BBta_7011), UniProt A5ERV2, EC 3.5.1.5
  urea + 2 H2O + H(+) = hydrogencarbonate + 2 NH4(+) [RHEA:20557]
  Location: Cytoplasm
  Evidence for the pathway: by sequence model
